EZH1: pathway-derived functional interactions
Reactome functional interaction network. Organism: Homo sapiens.

EZH1 is acted on by [expression control] E2F6, FOXA1.